Type: protein
Organism: Homo sapiens

Curated causal relations that act on it:
- GATA1 (Erythroid transcription factor) increases the expression of [this protein] by transcriptional regulation (indirect).
  Evidence (PMID 28082341; Homo sapiens, blood platelet): In conclusion, we herein show a long-distance regulatory region with GATA1 binding sites as being a strong enhancer for [this protein] expression.

Regulated entity: NBEAL2
Identifier: Q6ZNJ1
Protein name: Neurobeachin-like protein 2